A KEGG ortholog group

[Functional classification]
  KEGG Orthology (KO) > Brite Hierarchies > Protein families: signaling and cellular processes > Cytoskeleton proteins
  Cytoskeleton proteins > Eukaryotic cytoskeleton proteins > Actin filaments / Microfilaments > Actin-binding proteins > Others

Name of this ortholog: actin-associated protein FAM107A
KEGG ortholog K28168
Symbol: FAM107A

[Genes in model organisms]
  Homo sapiens (human): FAM107A
  Mus musculus (house mouse): Fam107a
  Rattus norvegicus (rat): Fam107a

[References]
  Wang L et al. Loss of expression of the DRR 1 gene at chromosomal segment 3p21.1 in renal cell carcinoma. Genes Chromosomes Cancer 27:1-10 (2000) doi:10.1002/(sici)1098-2264(200001)27:1<1::aid-gcc1>3.0.co;2-6
  Schmidt MV et al. Tumor suppressor down-regulated in renal cell carcinoma 1 (DRR1) is a stress-induced actin bundling factor that modulates synaptic efficacy and  cognition. Proc Natl Acad Sci U S A 108:17213-8 (2011) doi:10.1073/pnas.1103318108
